A compound

Properties
- Formula: C22H28O5
- Exact mass: 372.1937
- Mol weight: 372.45

Classification
- Phytochemical compounds > Phenylpropanoids > Lignans > Lignans

The compound described above: (+)-Veraguensin
KEGG compound C10892

Cross-references
- CAS: 19950-55-1
- PubChem: 13075
- KNApSAcK: C00002633
- NIKKAJI: J15.498I
